G protein signalling pathway of Aspergillus nidulans
Structural composition and functional diversities of G proteins in fungi. Yuanyuan Xia, et al. Mycology. 2025 Aug 31;17(2). PMC13267034, F4

The G protein signalling pathway of Aspergillus nidulans. In A. nidulans, vegetative growth, sterigmatocystin (ST) biosynthesis, and sexual/asexual development are regulated by two distinct yet interconnected G protein signalling pathways. Upon binding developmental signals, the receptor GprD activates its downstream G protein pathway, which in turn activates the transcription factor BrlA to repress reproductive development. Conversely, when reproductive signals are transduced via a separate non-G protein signalling pathway, the RGS protein FlbA terminates G protein signalling. This suppression of G protein activity inhibits BrlA expression, thereby activating reproductive development. Gα: FadA and GanB; Regulators of G protein signalling: FlbA and RgsA; CyaA, adenylate cyclase. The dotted line represents indirect regulation, and the solid line represents direct regulation. This figure was created with BioGDP.com

Text mining of the figure suggests these Homo sapiens genes: CAMP
